CMP-3-deoxy-D-manno-octulosonate biosynthesis in Acinetobacter baumannii (strain ACICU)

Class: Nucleotide-sugar biosynthesis

Sub-pathway: CMP-3-deoxy-D-manno-octulosonate from 3-deoxy-D-manno-octulosonate and CTP
Step 1 of 1: 3-deoxy-manno-octulosonate cytidylyltransferase, gene kdsB (ACICU_01604), UniProt B2HZD0, EC 2.7.7.38
  3-deoxy-alpha-D-manno-oct-2-ulosonate + CTP = CMP-3-deoxy-beta-D-manno-octulosonate + diphosphate [RHEA:23448]
  Location: Cytoplasm
  Function: Activates KDO (a required 8-carbon sugar) for incorporation into bacterial lipopolysaccharide in Gram-negative bacteria.
  Evidence for the pathway: by sequence model
